RHEA:12016: (-)-germacrene D synthase

Enzyme classification: EC 4.2.3.75, (-)-germacrene D synthase
Equation: (2E,6E)-farnesyl diphosphate = (-)-germacrene D + diphosphate
Left side:
- (2E,6E)-farnesyl diphosphate [2-trans,6-trans-farnesyl diphosphate(3−)]: CHEBI:175763; formula C15H25O7P2, charge -3; SMILES CC(C)=CCC/C(C)=C/CC/C(C)=C/COP(=O)([O-])OP(=O)([O-])[O-]
Right side:
- (-)-germacrene D [(−)-germacrene D]: CHEBI:49044; formula C15H24, charge 0; SMILES C=C1/C=C/[C@H](C(C)C)CC/C(C)=C/CC1
- diphosphate [diphosphate(3−)]: CHEBI:33019; formula HO7P2, charge -3; SMILES O=P([O-])([O-])OP(=O)([O-])O
Reaction SMILES (left to right): CC(C)=CCC/C(C)=C/CC/C(C)=C/COP(=O)([O-])OP(=O)([O-])[O-]>>C=C1/C=C/[C@H](C(C)C)CC/C(C)=C/CC1.O=P([O-])([O-])OP(=O)([O-])O
Status: approved, chemically balanced.
Gene Ontology function: GO:0052577 germacrene-D synthase activity
Cross-references: MetaCyc RXN-8562; KEGG R07648
Specific form of: (2E,6E)-farnesyl diphosphate = germacrene D + diphosphate (RHEA:68716)

Enzymes curated in Swiss-Prot (9 proteins, 8 organisms):
- Lavandula angustifolia (Lavender): GERDS, Germacrene D synthase (U3LVL5; physiological direction left-to-right; experimental; PMID:24078339)
- Matricaria chamomilla var. recutita (German chamomile) (Chamomilla recutita): (-)-germacrene D synthase (I6QPS5; experimental; PMID:22682202)
- Ocimum basilicum (Sweet basil): GDS, Germacrene-D synthase (Q5SBP6; experimental; PMID:15516500)
- Origanum vulgare (Wild marjoram): TPS3, (-)-germacrene D synthase (E2E2N8; physiological direction left-to-right; experimental; PMID:20419468)
- Pogostemon cablin (Patchouli) (Mentha cablin): Germacrene D synthase 1 (Q49SP4; experimental; PMID:16970904); Germacrene D synthase 2 (Q49SP6; experimental; PMID:16970904)
- Streptomyces coelicolor (strain ATCC BAA-471 / A3(2) / M145): cyc2, Germacradienol/geosmin synthase (Q9X839; experimental; PMID:12556563)
- Valeriana officinalis (Valerian) (Garden heliotrope): TPS1, Germacrene C/D synthase (J9RLZ7; experimental; PMID:22776156)
- Vitis vinifera (Grape): VIT_19s0014g04930, (-)-germacrene D synthase (Q6Q3H3; experimental; PMID:15464152)

Literature: PMID:20419468, PMID:12556563, PMID:16970904, PMID:16787064, PMID:15516500
